CTP biosynthesis via salvage pathway in Streptococcus pyogenes serotype M18 (strain MGAS8232)

Class: Pyrimidine metabolism

Sub-pathway: CTP from cytidine
Step 1 of 3: Uridine kinase, gene udk (spyM18_1380), UniProt Q8P0F8, EC 2.7.1.48
  uridine + ATP = UMP + ADP + H(+) [RHEA:16825]
  cytidine + ATP = CMP + ADP + H(+) [RHEA:24674]
  Location: Cytoplasm
  Evidence for the pathway: by sequence model
